Protoheme biosynthesis in Pseudomonas putida (strain ATCC 47054 / DSM 6125 / CFBP 8728 / NCIMB 11950 / KT2440)

Class: Porphyrin-containing compound metabolism

Sub-pathway: protoheme from protoporphyrin-IX
Step 1 of 1: Ferrochelatase, gene hemH (PP_0744), UniProt Q88PV4, EC 4.98.1.1
  heme b + 2 H(+) = protoporphyrin IX + Fe(2+) [RHEA:22584]
  Location: Cytoplasm
  Function: Catalyzes the ferrous insertion into protoporphyrin IX.
  Evidence for the pathway: by sequence model
